Organism: Homo sapiens

Components:
DYNLT3 (Dynein light chain Tctex-type 3, UniProt P51808), 1 copy
DYNLL1 (Dynein light chain 1, cytoplasmic, UniProt P63167), 6 copies
DYNC2H1 (Cytoplasmic dynein 2 heavy chain 1, UniProt Q8NCM8), 2 copies
DYNC2LI1 (Cytoplasmic dynein 2 light intermediate chain 1, UniProt Q8TCX1), 2 copies
DYNC2I1 (Cytoplasmic dynein 2 intermediate chain 1, UniProt Q8WVS4), 1 copy
DYNLT2B (Dynein light chain Tctex-type protein 2B, UniProt Q8WW35), 1 copy
DYNC2I2 (Cytoplasmic dynein 2 intermediate chain 2, UniProt Q96EX3), 1 copy
DYNLRB1 (Dynein light chain roadblock-type 1, UniProt Q9NP97), 2 copies

Reactome: R-HSA-5625411, R-HSA-5624940
PDB structures: 8RGH, 8RGG, 6RLA
EMDB maps: EMD-19133, EMD-19132, EMD-4917
hu.MAP: huMAP3_04225.1
Evidence: biological system reconstruction evidence based on inference from background scientific knowledge used in manual assertion (ECO:0005547)
References: PMID 31451806, PMID 25470043, PMID 30065109, PMID 19521662, PMID 38454149, PMID 35006274, PMID 32229580

Complex: Dynein-2 complex, light-chain variant 4
Complex Portal accession: CPX-26362
Also called: Cytoplasmic dynein-2 complex; Cytoskeletal motor complex

Multi-protein molecular motor. Dynein-2 is one of three major classes of dynein, which share a conserved motor domain that couples ATP hydrolysis with conformational changes to power movement of cargoes along microtubules within cilia. Dynein-2 is vital for the assembly and powering of retrograde intra-flagellar transport of cargoes from the tip of cilia and flagella to the base for recycling or degradation . Acts as a negative regulator of the Toll-like receptor and IL1R1 (P14778) signalling pathways. Inhibits the MAP3K7 (O43318) induced NF-kappa-B activation pathway. Mutations in dynein's intermediate chains (ICs), light IC and the heavy chain (HC) DYNC2H1 are associated microcephaly, as well as a subset of skeletal-ciliopathies encompassing a wide spectrum of human diseases including primary ciliary dyskinesia and short-rib thoracic dysplasia.

Properties: Roughly over 1MDa, Dynein-2 can be composed of up to 16 copies of at least eight different proteins in humans. Dynein-2 is typically composed of: i) three types of light chains (LC) commonly shared between dyneins, and ii) five components specific to dynein-2, which includes the force-generating motor-domain-containing-HC, DYNC2H1 with a ring of six ATPases associated with diverse cellular activities (AAA+) modules. The other components arise from a pool of one LC-intermediate DYNC2LI1, four LCs DYNLRB1, DYNLL1, DYNLT3, DYNLT2B and two different ICs, DYNC2I1 and DYNC2I2. The Light ICs serve as a major binding interface for cargo-adaptor proteins, the ICs interact with dynactin (CPX-26352) while the LCs are reported to bind to distinct cargo protein subsets to create diversity in cargo-dynein interactions. DYNC2H1 recruits the two intermediate chains (DYNC2I1 and DYNC2I2), which form a dimer via their beta-propeller domains. This results in an asymmetric orientation with one straight and one twisted tail DYN2H1 cytoplasmic tail. 1-3 DYNLL1 dimers bridge the DYNC2I1-DYNC2I2 heterodimer. DYNC2H1’s C-terminal region forms the motor domain, converting the energy from ATP hydrolysis into movement, while the N-terminal forms the tail that binds the other subunits and holds the two heavy chains in a homodimer. DYNC2LI1 binds directly to the tail of each of the two DYNC2H1 and is important for stabilising its structure. The intermediate chain DYNC2I2 is thought to preferentially interact with DYNLL1/2 and DYNLRB1/2, whilst DYNC2I1 preferentially interacts with the DYNLT1/3-DYNLT2B.

Gene Ontology: intraciliary retrograde transport (GO:0035721); microtubule motor activity (GO:0003777); ATP hydrolysis activity (GO:0016887); cytoplasmic dynein complex (GO:0030286); cilium (GO:0005929)